Candidate Homo sapiens genes, from OCR of the figure and alias matching: CGAS, NFKB1, TBK1, IKBKG, IFNB1, CHUK, IKBKB, IRF7, IFIH1

Caption: MDV DNA or tumor-derived DNA is recognized by cytosolic DNA sensor cGAS, which produces cGAMP for STING activation and IFN-β production. However, the MDV oncoprotein Meq interacts with STING and IRF7, which disrupts assembly of the STING-TBK1-IRF7 complex, thereby leading to the inhibition of IRF7 activation and IFN-β induction during MDV infection. Additionally, STING is involved in the melanoma differentiation-associated gene 5 (MDA5) signaling pathway against RNA viruses as well as the innate immunity against bacteria. As an inhibitor of the cGAS-STING signaling, Meq could exert its immunomodulatory functions in the innate immune responses against not only DNA viruses but also RNA-related pathogens and various bacteria.
Paper: Avian oncogenic herpesvirus antagonizes the cGAS-STING DNA-sensing pathway to mediate immune evasion. Kai Li, et al. PLoS Pathog. 2019 Sep;15(9):e1007999. PMC6799934, Fig 9
Pathway figure: Avian oncogenic herpesvirus antagonizes the cGAS-STING DNA-sensing pathway to mediate immune evasion
